Calcium Hydroxide
Mus musculus, Comparative Toxicogenomics Database, MeSH D002126

Calcium Hydroxide affects the expression of mRNA:
- Polg, Polg2, Tfam (PMID 30615914)

Effects on cell and tissue processes:
- Calcium Hydroxide results in decreased calcium ion homeostasis, in Liver (PMID 30615914)
- Calcium Hydroxide results in decreased calcium ion homeostasis, in Brain (PMID 30615914)
- Calcium Hydroxide results in decreased calcium ion homeostasis, in Bone Marrow (PMID 30615914)
- [Calcium Hydroxide results in decreased calcium ion homeostasis] which results in increased abundance of Calcium, in Liver (PMID 30615914)
- [Calcium Hydroxide results in decreased calcium ion homeostasis] which results in increased abundance of Calcium, in Brain (PMID 30615914)
- [Calcium Hydroxide results in decreased calcium ion homeostasis] which results in increased abundance of Calcium, in Bone Marrow (PMID 30615914)
- Calcium Hydroxide results in increased lipid oxidation, in Liver (PMID 30615914)
- Calcium Hydroxide results in increased lipid oxidation, in Brain (PMID 30615914)
- Calcium Hydroxide results in increased lipid oxidation, in Bone Marrow (PMID 30615914)
- [Calcium Hydroxide results in increased lipid oxidation] which results in increased abundance of Malondialdehyde, in Liver (PMID 30615914)
- [Calcium Hydroxide results in increased lipid oxidation] which results in increased abundance of Malondialdehyde, in Brain (PMID 30615914)
- [Calcium Hydroxide results in increased lipid oxidation] which results in increased abundance of Malondialdehyde, in Bone Marrow (PMID 30615914)
- Calcium Hydroxide results in decreased mitochondrial genome maintenance, in Brain (PMID 30615914)
- Calcium Hydroxide results in decreased mitochondrial genome maintenance, in Bone Marrow (PMID 30615914)
- Calcium Hydroxide results in increased negative regulation of glutathione peroxidase activity, in Liver (PMID 30615914)
- Calcium Hydroxide results in increased negative regulation of glutathione peroxidase activity, in Brain (PMID 30615914)
- Calcium Hydroxide results in increased negative regulation of glutathione peroxidase activity, in Bone Marrow (PMID 30615914)
- Calcium Hydroxide results in increased negative regulation of superoxide dismutase activity, in Liver (PMID 30615914)
- Calcium Hydroxide results in increased negative regulation of superoxide dismutase activity, in Brain (PMID 30615914)
- Calcium Hydroxide results in increased negative regulation of superoxide dismutase activity, in Bone Marrow (PMID 30615914)
- Calcium Hydroxide results in increased positive regulation of apoptotic process, in Liver (PMID 30615914)
- Calcium Hydroxide results in increased positive regulation of apoptotic process, in Brain (PMID 30615914)
- Calcium Hydroxide results in increased positive regulation of apoptotic process, in Bone Marrow (PMID 30615914)
- Calcium Hydroxide results in decreased positive regulation of mitochondrial membrane potential, in Brain (PMID 30615914)
- Calcium Hydroxide results in decreased positive regulation of mitochondrial membrane potential, in Bone Marrow (PMID 30615914)
- Calcium Hydroxide results in increased positive regulation of reactive oxygen species biosynthetic process, in Liver (PMID 30615914)
- Calcium Hydroxide results in increased positive regulation of reactive oxygen species biosynthetic process, in Brain (PMID 30615914)
- Calcium Hydroxide results in increased positive regulation of reactive oxygen species biosynthetic process, in Bone Marrow (PMID 30615914)
